Organism: Homo sapiens

Receptors in cell-cell communication lists:
1. CLDN1 (Claudin-1): listed by Cellinker (via LIANA), NicheNet v2
2. CLDN4 (Claudin-4): listed by Cellinker (via LIANA), NicheNet v2
3. CLDN5 (Claudin-5): listed by Cellinker (via LIANA), NicheNet v2
4. CLDN8 (Claudin-8): listed by Cellinker (via LIANA), NicheNet v2
5. F11R (Junctional adhesion molecule A): listed by Cellinker (via LIANA), NicheNet v2

Ligand: MPDZ
Protein name: Multiple PDZ domain protein